MNXR123400: ribonucleoside-diphosphate reductase

Reaction: UDP + a reduced glutaredoxin = dUDP + an oxidized glutaredoxin + H2O
Mass and charge balanced.
EC numbers: 1.17.4.1 (ribonucleoside-diphosphate reductase)

The same reaction in each source database:
- MetaCyc RXN0-722: dUDP + an oxidized NrdH glutaredoxin-like protein + H2O <= UDP + a reduced NrdH glutaredoxin-like protein
